Biphasic Regulation of the NADPH Oxidase by HGF/c-Met Signaling Pathway in Primary Mouse Hepatocytes
PMC3646903
